Automatic matches of the figure's words to Mus musculus gene names (unchecked): Crm, Och, Cor, Hct, cab, Cm, Coil

Caption: DEGs assigned to phenylpropanoid and flavonoid biosynthesis pathways under MeJA treatments. (A) heat map of the expression of DEGs in phenylpropanoid biosynthesis. (B) simplified diagram of phenylpropanoid and flavonoid biosynthetic pathway. (C) heat map of the expression of DEGs in flavonoid biosynthesis.
Paper: Transcriptome Analysis Reveals Differentially Expressed Genes That Regulate Biosynthesis of the Active Compounds with Methyl Jasmonate in Rosemary Suspension Cells. Deheng Yao, et al. Genes (Basel). 2022 Jan;13(1):67. PMC8775320, F5
Pathway figure: Transcriptome Analysis Reveals Differentially Expressed Genes That Regulate Biosynthesis of the Active Compounds with Methyl Jasmonate in Rosemary Suspension Cells
